ModelSEED biochemistry: EC 6.4.1

34 reactions.

H+ + Benzoyl acetate => CO2 + Acetophenone
  acetophenone:carbon-dioxide ligase (ADP-forming), rxn03753; EC 6.4.1.-, 6.4.1.8; KEGG R05453; MetaCyc RXN-1303; also called Acetophenone: carbon-dioxide ligase; acetophenone carboxylase
H2O + CO2 + Phenylphosphate <=> Phosphate + H+ + 4-Hydroxybenzoate
  R05603, rxn03882; EC 6.4.1.-; KEGG R05603; MetaCyc PHENYLPCARB-RXN
ATP + H2CO3 + 3-oxo-24-ethyl-cholest-4,24-dien-26-oyl-CoA <=> ADP + Phosphate + H+ + 3-oxo-24-(isopropanoyl)-cholest-4,24-dien-26-oyl-CoA
  3-oxo-24-ethyl-cholest-4,24-dien-26-oyl-CoA carboxylase, rxn23178; EC 6.4.1.-; dG'0 -2.5 +/- 0.4 kcal/mol (eQuilibrator); MetaCyc RXN-12782
H+ + Benzoyl acetate => CO2 + Acetophenone
  Acetophenone: carbon-dioxide ligase, rxn32807; EC 6.4.1.-, 6.4.1.8; KEGG R05453; MetaCyc RXN-1303; also called acetophenone carboxylase; acetophenone:carbon-dioxide ligase (ADP-forming); obsolete duplicate of rxn03753, rxn32836, rxn32837, rxn32838
H+ + Benzoyl acetate => CO2 + Acetophenone
  Acetophenone: carbon-dioxide ligase, rxn32836; EC 6.4.1.-, 6.4.1.8; KEGG R05453; MetaCyc RXN-1303; also called acetophenone carboxylase; acetophenone:carbon-dioxide ligase (ADP-forming); obsolete duplicate of rxn03753, rxn32807, rxn32837, rxn32838
H+ + Benzoyl acetate => CO2 + Acetophenone
  Acetophenone: carbon-dioxide ligase, rxn32837; EC 6.4.1.-, 6.4.1.8; KEGG R05453; MetaCyc RXN-1303; also called acetophenone carboxylase; acetophenone:carbon-dioxide ligase (ADP-forming); obsolete duplicate of rxn03753, rxn32807, rxn32836, rxn32838
H+ + Benzoyl acetate => CO2 + Acetophenone
  Acetophenone: carbon-dioxide ligase, rxn32838; EC 6.4.1.-, 6.4.1.8; KEGG R05453; MetaCyc RXN-1303; also called acetophenone carboxylase; acetophenone:carbon-dioxide ligase (ADP-forming); obsolete duplicate of rxn03753, rxn32807, rxn32836, rxn32837
ATP + 2-undecylpyrrole + 4-methoxy-2,2'-bipyrrole-5-carbaldehyde <=> ADP + Phosphate + H+ + undecylprodigiosin
  unnamed reaction, rxn42311; EC 6.4.1.-; MetaCyc RXN-15800
ATP + Pyruvate + H2CO3 <=> ADP + Phosphate + Oxaloacetate + H+
  Pyruvate:carbon-dioxide ligase (ADP-forming), rxn00250; EC 6.4.1.1; dG'0 -0.8 +/- 0.7 kcal/mol (openTECR); KEGG R00344; MetaCyc PYRUVATE-CARBOXYLASE-RXN; BiGG PC, PYC1, PYC2; Rhea 20844, 20845, 20846, 20847; also called Pyruvate carboxylase; Pyruvic carboxylase; pyruvate carboxylase; pyruvic carboxylase
ATP + Pyruvate + H2CO3 <=> ADP + Phosphate + Oxaloacetate + H+
  Pyruvic carboxylase, rxn28116; EC 6.4.1.1; dG'0 -0.8 +/- 0.7 kcal/mol (openTECR); KEGG R00344; MetaCyc PYRUVATE-CARBOXYLASE-RXN; BiGG PC, PYC1, PYC2; Rhea 20844, 20845, 20846, 20847; also called Pyruvate carboxylase; Pyruvate:carbon-dioxide ligase (ADP-forming); pyruvate carboxylase; pyruvate:carbon-dioxide ligase (ADP-forming); obsolete duplicate of rxn00250
ADP + Oxaloacetate => ATP + Pyruvate + H2CO3
  Pyruvate Carboxylase, rxn33850; EC 6.4.1.1; dG'0 -246.8 +/- 1.6 kcal/mol (dGPredictor); not balanced as written (MI:H:-2/O:-4/P:-1|CI:1)
ATP + Acetyl-CoA + H2CO3 <=> ADP + Phosphate + H+ + Malonyl-CoA
  Acetyl-CoA:carbon-dioxide ligase (ADP-forming), rxn00533; EC 6.4.1.2; dG'0 -2.0 +/- 0.4 kcal/mol (eQuilibrator); KEGG R00742; MetaCyc ACETYL-COA-CARBOXYLTRANSFER-RXN; BiGG ACC1, ACCOAC, ACCOACr, ACCOACrm; Rhea 11308, 11309, 11310, 11311; also called Acetyl-Coa carboxylase; acetyl coenzyme A carboxylase; acetyl-CoA carboxylase; acetyl-CoA carboxylase, reversible reaction
Acetyl-CoA + Carboxybiotin-carboxyl-carrier protein <=> Malonyl-CoA + Holo-[carboxylase]
  Acetyl-CoA:carbon-dioxide ligase (ADP-forming), rxn06673; EC 6.4.1.2; KEGG R04386; also called acetyl-CoA carboxylase (biotin-dependent); carboxybiotin-carboxyl-carrier-protein:acetyl-CoA carboxytransferase
Acetyl-CoA + Carboxybiotin-BCCP <=> Malonyl-CoA + BCCP-dimers
  RXN0-5055.c, rxn26091; EC 6.4.1.2; MetaCyc RXN0-5055; not balanced as written (CPDFORMERROR)
ATP + Acetyl-CoA + H2CO3 <=> ADP + Phosphate + H+ + Malonyl-CoA
  acetyl coenzyme A carboxylase, rxn27668; EC 6.4.1.2; dG'0 -2.0 +/- 0.4 kcal/mol (eQuilibrator); KEGG R00742; MetaCyc ACETYL-COA-CARBOXYLTRANSFER-RXN; BiGG ACC1, ACCOAC, ACCOACr, ACCOACrm; Rhea 11308, 11309, 11310, 11311; also called Acetyl-CoA:carbon-dioxide ligase (ADP-forming); Acetyl-Coa carboxylase; acetyl-CoA carboxylase; acetyl-CoA carboxylase, reversible reaction; obsolete duplicate of rxn00533, rxn30331, rxn38011
Acetyl-CoA + Carboxybiotin-BCCP <=> Malonyl-CoA + BCCP-dimers
  RXN0-5055.d, rxn28665; EC 6.4.1.2; MetaCyc RXN0-5055; not balanced as written (CPDFORMERROR); obsolete duplicate of rxn26091, rxn38525
ATP + Acetyl-CoA + H2CO3 <=> ADP + Phosphate + H+ + Malonyl-CoA
  Acetyl-Coa carboxylase, mitochondrial, rxn30331; EC 6.4.1.2; dG'0 -2.0 +/- 0.4 kcal/mol (eQuilibrator); KEGG R00742; MetaCyc ACETYL-COA-CARBOXYLTRANSFER-RXN; BiGG ACC1, ACCOAC, ACCOACr, ACCOACrm; Rhea 11308, 11309, 11310, 11311; also called Acetyl-CoA:carbon-dioxide ligase (ADP-forming); Acetyl-Coa carboxylase; acetyl coenzyme A carboxylase; acetyl-CoA carboxylase; obsolete duplicate of rxn00533, rxn27668, rxn38011
Acetyl-CoA + Carboxybiotin-carboxyl-carrier protein <=> Malonyl-CoA + Holo-[carboxylase]
  acetyl-CoA carboxylase (biotin-dependent), rxn34705; EC 6.4.1.2; KEGG R04386; also called Acetyl-CoA:carbon-dioxide ligase (ADP-forming); carboxybiotin-carboxyl-carrier-protein:acetyl-CoA carboxytransferase; obsolete duplicate of rxn06673
ATP + Acetyl-CoA + H2CO3 <=> ADP + Phosphate + H+ + Malonyl-CoA
  ACETYL-COA-CARBOXYLTRANSFER-RXN.e, rxn38011; EC 6.4.1.2; dG'0 -2.0 +/- 0.4 kcal/mol (eQuilibrator); KEGG R00742; MetaCyc ACETYL-COA-CARBOXYLTRANSFER-RXN; BiGG ACC1, ACCOAC, ACCOACr, ACCOACrm; Rhea 11308, 11309, 11310, 11311; also called Acetyl-CoA:carbon-dioxide ligase (ADP-forming); Acetyl-Coa carboxylase; acetyl coenzyme A carboxylase; acetyl-CoA carboxylase; obsolete duplicate of rxn00533, rxn27668, rxn30331
Acetyl-CoA + Carboxybiotin-BCCP <=> Malonyl-CoA + BCCP-dimers
  RXN0-5055.e, rxn38525; EC 6.4.1.2; MetaCyc RXN0-5055; not balanced as written (CPDFORMERROR); obsolete duplicate of rxn26091, rxn28665
ATP + Propionyl-CoA + H2CO3 <=> ADP + Phosphate + H+ + D-methylmalonyl-CoA
  Propanoyl-CoA:carbon-dioxide ligase (ADP-forming), rxn01355; EC 6.4.1.3; dG'0 1.0 +/- 2.8 kcal/mol (openTECR); KEGG R01859; MetaCyc PROPIONYL-COA-CARBOXY-RXN; Rhea 23720, 23721, 23722, 23723; also called Propionyl-CoA carboxylase; propionyl coenzyme A carboxylase; propionyl-CoA carboxylase
ATP + Butyryl-CoA + H2CO3 <=> ADP + Phosphate + H+ + Ethylmalonyl-CoA
  butanoyl-CoA:carbon-dioxide ligase (ADP-forming), rxn14157; EC 6.4.1.3; dG'0 -2.5 +/- 0.4 kcal/mol (eQuilibrator); KEGG R08924; Rhea 59520, 59521, 59522, 59523
ATP + Propionyl-CoA + H2CO3 <=> ADP + Phosphate + H+ + D-methylmalonyl-CoA
  propionyl-CoA carboxylase, rxn20619; EC 6.4.1.3; dG'0 1.0 +/- 2.8 kcal/mol (openTECR); KEGG R01859; MetaCyc PROPIONYL-COA-CARBOXY-RXN; Rhea 23720, 23721, 23722, 23723; also called Propanoyl-CoA:carbon-dioxide ligase (ADP-forming); propanoyl-CoA:carbon-dioxide ligase (ADP-forming); propionyl coenzyme A carboxylase; obsolete duplicate of rxn01355
H+ + 2-carboxyl-cerotoyl-CoA => CO2 + cerotoyl-CoA
  cerotoyl-CoA carboxylase, rxn26656; EC 6.4.1.3; MetaCyc RXN1G-4355
ATP + H2CO3 + Dimethylacryloyl-CoA <=> ADP + Phosphate + H+ + 3-Methylglutaconyl-CoA
  3-Methylcrotonoyl-CoA:carbon-dioxide ligase (ADP-forming), rxn02889; EC 6.4.1.4; dG'0 -3.0 +/- 0.4 kcal/mol (eQuilibrator); KEGG R04138; MetaCyc METHYLCROTONYL-COA-CARBOXYLASE-RXN; BiGG MCCC, MCCc; Rhea 13589, 13590, 13591, 13592; also called Beta-methylcrotonyl-CoA carboxylase; beta-methylcrotonyl CoA carboxylase; beta-methylcrotonyl coenzyme A carboxylase; beta-methylcrotonyl-CoA carboxylase
ATP + H2CO3 + Dimethylacryloyl-CoA <=> ADP + Phosphate + H+ + 3-Methylglutaconyl-CoA
  Beta-methylcrotonyl-CoA carboxylase, rxn27997; EC 6.4.1.4; dG'0 -3.0 +/- 0.4 kcal/mol (eQuilibrator); KEGG R04138; MetaCyc METHYLCROTONYL-COA-CARBOXYLASE-RXN; BiGG MCCC, MCCc; Rhea 13589, 13590, 13591, 13592; also called 3-Methylcrotonoyl-CoA:carbon-dioxide ligase (ADP-forming); 3-methylcrotonoyl-CoA:carbon-dioxide ligase (ADP-forming); beta-methylcrotonyl CoA carboxylase; beta-methylcrotonyl coenzyme A carboxylase; obsolete duplicate of rxn02889
ATP + H2CO3 + Geranoyl-CoA <=> ADP + Phosphate + H+ + Isohexenyl-glutaconyl-CoA
  Geranoyl-CoA:carbon-dioxide ligase (ADP-forming), rxn02497; EC 6.4.1.5; dG'0 -3.0 +/- 0.4 kcal/mol (eQuilibrator); KEGG R03494
ATP + H2CO3 + Geranoyl-CoA <=> ADP + Phosphate + H+ + Isohexenyl-glutaconyl-CoA
  geranoyl-CoA:carbon-dioxide ligase (ADP-forming), rxn11569; EC 6.4.1.5; dG'0 -3.0 +/- 0.4 kcal/mol (eQuilibrator); KEGG R03494; obsolete duplicate of rxn02497
ATP + H2CO3 + trans-Geranyl-CoA <=> ADP + Phosphate + H+ + Isohexenyl-glutaconyl-CoA
  geranoyl coenzyme A carboxylase, rxn19772; EC 6.4.1.5; dG'0 -3.0 +/- 0.4 kcal/mol (eQuilibrator); MetaCyc GERANOYL-COA-CARBOXYLASE-RXN; Rhea 17701, 17702, 17703, 17704; also called geranoyl-CoA carboxylase; geranoyl-CoA:carbon-dioxide ligase (ADP-forming); geranyl-CoA carboxylase
2 H2O + ATP + CO2 + Acetone <=> 2 Phosphate + AMP + 3 H+ + Acetoacetate
  acetone:carbon-dioxide ligase (AMP-forming), rxn04000; EC 6.4.1.6; KEGG R05735; MetaCyc 6.4.1.6-RXN; also called acetone carboxylase
ATP + 2-Oxoglutarate + H2CO3 <=> ADP + Phosphate + H+ + Oxalosuccinate
  R08201, rxn11735; EC 6.4.1.7; dG'0 -1.5 +/- 0.7 kcal/mol (eQuilibrator); KEGG R08201
ADP + Phosphate + 2 H+ + Oxalosuccinate <=> H2O + ATP + CO2 + 2-Oxoglutarate
  CFI, rxn24940; EC 6.4.1.7; MetaCyc RXN-8457; also called 2-oxoglutarate carboxylase; OGC; carboxylating factor for ICDH (incorrect); oxalosuccinate synthetase
H2O + 2 ATP + H2CO3 + Acetophenone <=> 2 ADP + 2 Phosphate + 2 H+ + Benzoyl acetate
  acetophenone:carbon-dioxide ligase (ADP-forming), rxn39499; EC 6.4.1.8; dG'0 -7.7 +/- 0.4 kcal/mol (eQuilibrator); KEGG R05453; MetaCyc RXN-1303; Rhea 28647, 28648, 28649, 28650
ATP + factor F430 seco-precursor <=> ADP + Phosphate + Factor F430
  unnamed reaction, rxn47116; EC 6.4.1.9; MetaCyc RXN-8063